Relations of Homo sapiens LINC01883 in Comparative Toxicogenomics Database, through Pathway Commons

LINC01883 is affected by aflatoxin B1 [PMID 30157460].